A mathematical model

Compartments: Cell (size 1)

Species
- APC_PS_VIIIa_l: initial 0; PR:000007302; PR:000013261; PR:000013269; CHEBI:50967
- APC_PS_Va_l: initial 0; PR:000007300; PR:000013261; PR:000013269; CHEBI:50967
- APC_PS_l: initial 0; PR:000013261; PR:000013269; CHEBI:50967
- APC_f: initial 0; PR:000013261; BTO:0004383
- APC_l: initial 0; PR:000013261; CHEBI:50967
- AT_f: initial 3400; PR:000003252; BTO:0004383
- II_f: initial 1400; PR:000007299; BTO:0004383
- II_l: initial 0; PR:000007299; CHEBI:50967
- IIa_AT_f: initial 0; PR:000007299; PR:000003252; BTO:0004383
- IIa_TM_PC_l: initial 0; PR:000007299; PR:000013261; PR:000002105; CHEBI:50967
- IIa_TM_l: initial 0; PR:000007299; PR:000002105; CHEBI:50967
- IIa_f: initial 0; PR:000007299; BTO:0004383
- IX_f: initial 90; PR:000007303; BTO:0004383
- IX_l: initial 0; PR:000007303; CHEBI:50967
- IXa_AT_f: initial 0; PR:000007303; PR:000003252; BTO:0004383
- IXa_VIIIa_X_l: initial 0; PR:000007302; PR:000007303; PR:000007294; CHEBI:50967
- IXa_VIIIa_l: initial 0; PR:000007302; PR:000007303; CHEBI:50967
- IXa_f: initial 0; PR:000007303; BTO:0004383
- IXa_l: initial 0; PR:000007303; CHEBI:50967
- LIPID: initial 849079; CHEBI:18059
- PC_f: initial 60; PR:000013261; BTO:0004383
- PC_l: initial 0; PR:000013261; CHEBI:50967
- PS_f: initial 300; PR:000013269; BTO:0004383
- PS_l: initial 0; PR:000013269; CHEBI:50967
- TFPI_Xa_TF_VIIa_l: initial 0; PR:000007301; PR:000007294; PR:000001940; PR:000016279; CHEBI:50967
- TFPI_Xa_l: initial 0; PR:000007294; PR:000016279; CHEBI:50967
- TFPI_f: initial 2.5; PR:000016279; BTO:0004383
- TF_VII_Xa_l: initial 0; PR:000007301; PR:000007294; PR:000001940; CHEBI:50967
- TF_VII_l: initial 0; PR:000007301; PR:000001940; CHEBI:50967
- TF_VIIa_IX_l: initial 0; PR:000007301; PR:000007303; PR:000001940; CHEBI:50967
- TF_VIIa_IXa_l: initial 0; PR:000007301; PR:000007303; PR:000001940; CHEBI:50967
- TF_VIIa_X_l: initial 0; PR:000007301; PR:000007294; PR:000001940; CHEBI:50967
- TF_VIIa_Xa_l: initial 0; PR:000007301; PR:000007294; PR:000001940; CHEBI:50967
- TF_VIIa_l: initial 0; PR:000007301; PR:000001940; CHEBI:50967
- TF_l: initial 0.005; PR:000001940; CHEBI:50967
- TM_l: initial 1; PR:000002105; CHEBI:50967
- VIII_IIa_l: initial 0; PR:000007299; PR:000007302; CHEBI:50967
- VIII_Xa_l: initial 0; PR:000007302; PR:000007294; CHEBI:50967
- VIII_f: initial 0.7; PR:000007302; BTO:0004383
- VIII_l: initial 0; PR:000007302; CHEBI:50967
- VIII_mIIa_l: initial 0; PR:000007299; PR:000007302; CHEBI:50967
- VIIIa_f: initial 0; PR:000007302; BTO:0004383
- VIIIa_l: initial 0; PR:000007302; CHEBI:50967
- VIIIai_f: initial 0; PR:000007302; BTO:0004383
- VIIIai_l: initial 0; PR:000007302; CHEBI:50967
- VII_Xa_l: initial 0; PR:000007301; PR:000007294; CHEBI:50967
- VII_f: initial 10; PR:000007301; BTO:0004383
- VII_l: initial 0; PR:000007301; CHEBI:50967
- VIIa_f: initial 0.1; PR:000007301; BTO:0004383
- VIIa_l: initial 0; PR:000007301; CHEBI:50967
- V_IIa_l: initial 0; PR:000007299; PR:000007300; CHEBI:50967
- V_Xa_l: initial 0; PR:000007300; PR:000007294; CHEBI:50967
- V_f: initial 20; PR:000007300; BTO:0004383
- V_l: initial 0; PR:000007300; CHEBI:50967
- V_mIIa_l: initial 0; PR:000007299; PR:000007300; CHEBI:50967
- Va_f: initial 0; PR:000007300; BTO:0004383
- Va_l: initial 0; PR:000007300; CHEBI:50967
- Vai_f: initial 0; PR:000007300; BTO:0004383
- Vai_l: initial 0; PR:000007300; CHEBI:50967
- XI_IIa_l: initial 0; PR:000007299; PR:000007295; CHEBI:50967
- XI_f: initial 30; PR:000007295; BTO:0004383
- XIa_IX_l: initial 0; PR:000007295; PR:000007303; CHEBI:50967
- XIa_l: initial 0; PR:000007295; CHEBI:50967
- X_f: initial 170; PR:000007294; BTO:0004383
- X_l: initial 0; PR:000007294; CHEBI:50967
- Xa_AT_f: initial 0; PR:000007294; PR:000003252; BTO:0004383
- Xa_Va_II_l: initial 0; PR:000007299; PR:000007300; PR:000007294; CHEBI:50967
- Xa_Va_l: initial 0; PR:000007300; PR:000007294; CHEBI:50967
- Xa_Va_mIIa_l: initial 0; PR:000007299; PR:000007300; PR:000007294; CHEBI:50967
- Xa_f: initial 0; PR:000007294; BTO:0004383
- Xa_l: initial 0; PR:000007294; CHEBI:50967
- mIIa_AT_l: initial 0; PR:000007299; CHEBI:50967
- mIIa_f: initial 0; PR:000007299; BTO:0004383
- mIIa_l: initial 0; PR:000007299; CHEBI:50967

Reactions
1. Factor II lipid binding: II_f + 100 LIPID => II_l
   rate = compartment * (konII * II_f * LIPID / nva - koffII * II_l)
   GO:0008289
2. Factor IXa lipid binding: IXa_f + 100 LIPID => IXa_l
   rate = compartment * (konIXa * IXa_f * LIPID / nva - koffIXa * IXa_l)
   GO:0008289
3. Factor X lipid binding: X_f + 100 LIPID => X_l
   rate = compartment * (konX * X_f * LIPID / nva - koffX * X_l)
   GO:0008289
4. Factor Xa lipid binding: Xa_f + 100 LIPID => Xa_l
   rate = konXa * Xa_f * LIPID / nva - koffXa * Xa_l
   GO:0008289
5. APC lipid binding: APC_f + 100 LIPID => APC_l
   rate = compartment * (konAPC * APC_f * LIPID / nva - koffAPC * APC_l)
   GO:0008289
6. PS lipid binding: PS_f + 100 LIPID => PS_l
   rate = compartment * (konPS * PS_f * LIPID / nva - koffPS * PS_l)
   GO:0008289
7. Factor VIIIai lipid binding: VIIIai_f + 100 LIPID => VIIIai_l
   rate = compartment * (konVIIIai * VIIIai_f * LIPID / nva - koffVIIIai * VIIIai_l)
   GO:0008289
8. Factor Vai lipid binding: Vai_f + 100 LIPID => Vai_l
   rate = compartment * (konVai * Vai_f * LIPID / nva - koffVai * Vai_l)
   GO:0008289
9. PC lipid binding: PC_f + 100 LIPID => PC_l
   rate = compartment * (konPC * PC_f * LIPID / nva - koffPC * PC_l)
   GO:0008289
10. Factor mIIa lipid binding: mIIa_f + 100 LIPID => mIIa_l
   rate = compartment * (konmIIa * mIIa_f * LIPID / nva - koffmIIa * mIIa_l)
   GO:0008289
11. Factor V lipid binding: V_f + 100 LIPID => V_l
   rate = compartment * (konV * V_f * LIPID / nva - koffV * V_l)
   GO:0008289
12. Factor Va lipid binding: Va_f + 100 LIPID => Va_l
   rate = compartment * (konVa * Va_f * LIPID / nva - koffVa * Va_l)
   GO:0008289
13. Factor VII lipid binding: VII_f + 100 LIPID => VII_l
   rate = compartment * (konVII * VII_f * LIPID / nva - koffVII * VII_l)
   GO:0008289
14. Factor VIIa lipid binding: VIIa_f + 100 LIPID => VIIa_l
   rate = compartment * (konVIIa * VIIa_f * LIPID / nva - koffVIIa * VIIa_l)
   GO:0008289
15. Factor VIII lipid binding: VIII_f + 100 LIPID => VIII_l
   rate = compartment * (konVIII * VIII_f * LIPID / nva - koffVIII * VIII_l)
   GO:0008289
16. Factor VIIIa lipid binding: VIIIa_f + 100 LIPID => VIIIa_l
   rate = compartment * (konVIIIa * VIIIa_f * LIPID / nva - koffVIIIa * VIIIa_l)
   GO:0008289
17. Factor IX lipid binding: IX_f + 100 LIPID => IX_l
   rate = compartment * (konIX * IX_f * LIPID / nva - koffIX * IX_l)
   GO:0008289
18. TF_VIIa binding: VIIa_l + TF_l => TF_VIIa_l
   rate = compartment * (k1 * TF_l * VIIa_l - k2 * TF_VIIa_l)
19. Xa_VIII binding: Xa_l + VIII_l => VIII_Xa_l
   rate = k24 * VIII_l * Xa_l - k25 * VIII_Xa_l
20. Factor VIII activation: VIII_Xa_l => Xa_l + VIIIa_l
   rate = compartment * k26 * VIII_Xa_l
21. R11: IIa_f + V_l => V_IIa_l
   rate = compartment * (k27 * V_l * IIa_f - k28 * V_IIa_l)
22. R11b: V_IIa_l => IIa_f + Va_l
   rate = compartment * k29 * V_IIa_l
23. R12: IIa_f + VIII_l => VIII_IIa_l
   rate = compartment * (k30 * VIII_l * IIa_f - k31 * VIII_IIa_l)
24. R12b: VIII_IIa_l => IIa_f + VIIIa_l
   rate = compartment * k32 * VIII_IIa_l
25. R13: II_l + Xa_Va_l => Xa_Va_II_l
   rate = compartment * (k33 * Xa_Va_l * II_l - k34 * Xa_Va_II_l)
26. R14: mIIa_l + Xa_Va_l => Xa_Va_mIIa_l
   rate = compartment * (k35 * Xa_Va_l * mIIa_l - k36 * Xa_Va_mIIa_l)
27. R15: Xa_Va_II_l => Xa_Va_mIIa_l
   rate = compartment * k37 * Xa_Va_II_l
28. R15b: Xa_Va_mIIa_l => IIa_f + Xa_Va_l
   rate = compartment * k38 * Xa_Va_mIIa_l
29. R16: Xa_l + VII_l => VII_Xa_l
   rate = compartment * (k39 * VII_l * Xa_l - k40 * VII_Xa_l)
30. R16b: VII_Xa_l => Xa_l + VIIa_l
   rate = compartment * k41 * VII_Xa_l
31. R17: IIa_f + XI_f => XI_IIa_l
   rate = compartment * (k42 * XI_f * IIa_f - k43 * XI_IIa_l)
32. R17b: XI_IIa_l => IIa_f + XIa_l
   rate = compartment * k44 * XI_IIa_l
33. R18: VIIIa_l + APC_PS_l => APC_PS_VIIIa_l
   rate = compartment * (k45 * APC_PS_l * VIIIa_l - k46 * APC_PS_VIIIa_l)
34. R18b: APC_PS_VIIIa_l => VIIIai_l + APC_PS_l
   rate = compartment * k47 * APC_PS_VIIIa_l
35. R19: Va_l + APC_PS_l => APC_PS_Va_l
   rate = compartment * (k48 * APC_PS_l * Va_l - k49 * APC_PS_Va_l)
36. R19b: APC_PS_Va_l => Vai_l + APC_PS_l
   rate = compartment * k50 * APC_PS_Va_l
37. TF_VII binding: VII_l + TF_l => TF_VII_l
   rate = compartment * (k3 * TF_l * VII_l - k4 * TF_VII_l)
38. R20: Xa_f + TFPI_f => TFPI_Xa_l
   rate = compartment * (k51 * TFPI_f * Xa_f - k52 * TFPI_Xa_l)
39. R21: TF_VIIa_l + TFPI_Xa_l => TFPI_Xa_TF_VIIa_l
   rate = compartment * (k53 * TFPI_Xa_l * TF_VIIa_l - k54 * TFPI_Xa_TF_VIIa_l)
40. R22: AT_f + IXa_f => IXa_AT_f
   rate = compartment * k55 * IXa_f * AT_f
41. R23: AT_f + Xa_f => Xa_AT_f
   rate = compartment * k56 * Xa_f * AT_f
42. R24: AT_f + IIa_f => IIa_AT_f
   rate = compartment * k57 * IIa_f * AT_f
43. R25: mIIa_l + V_l => V_mIIa_l
   rate = compartment * (k58 * V_l * mIIa_l - k59 * V_mIIa_l)
44. R25b: V_mIIa_l => mIIa_l + Va_l
   rate = compartment * k60 * V_mIIa_l
45. R26: mIIa_l + VIII_l => VIII_mIIa_l
   rate = compartment * (k61 * VIII_l * mIIa_l - k62 * VIII_mIIa_l)
46. R26b: VIII_mIIa_l => mIIa_l + VIIIa_l
   rate = compartment * k63 * VIII_mIIa_l
47. R27: TM_l + IIa_f => IIa_TM_l
   rate = compartment * (k64 * IIa_f * TM_l - k65 * IIa_TM_l)
48. R28: PC_l + IIa_TM_l => IIa_TM_PC_l
   rate = compartment * (k66 * IIa_TM_l * PC_l - k67 * IIa_TM_PC_l)
49. R28b: IIa_TM_PC_l => APC_l + IIa_TM_l
   rate = compartment * k68 * IIa_TM_PC_l
50. R29: AT_f + mIIa_f => mIIa_AT_l
   rate = compartment * k69 * mIIa_f * AT_f
51. IX_TF_VIIa binding: IX_l + TF_VIIa_l => TF_VIIa_IX_l
   rate = compartment * (k5 * TF_VIIa_l * IX_l - k6 * TF_VIIa_IX_l)
52. R30: PS_l + APC_l => APC_PS_l
   rate = compartment * (k70 * APC_l * PS_l - k71 * APC_PS_l)
53. R31: IX_l + XIa_l => XIa_IX_l
   rate = compartment * (k72 * XIa_l * IX_l - k73 * XIa_IX_l)
54. R31b: XIa_IX_l => IXa_l + XIa_l
   rate = compartment * k74 * XIa_IX_l
55. Factor IX activation: TF_VIIa_IX_l => TF_VIIa_l + IXa_l
   rate = compartment * k7 * TF_VIIa_IX_l
56. X_TF_VIIa complex formation: X_l + TF_VIIa_l => TF_VIIa_X_l
   rate = compartment * (k8 * TF_VIIa_l * X_l - k9 * TF_VIIa_X_l)
57. Factor X activation: TF_VIIa_X_l => TF_VIIa_Xa_l
   rate = compartment * k10 * TF_VIIa_X_l
58. Factor Xa release: TF_VIIa_Xa_l => Xa_l + TF_VIIa_l
   rate = compartment * k75 * TF_VIIa_Xa_l
59. Xa_TF_VII binding: Xa_l + TF_VII_l => TF_VII_Xa_l
   rate = compartment * (k11 * TF_VII_l * Xa_l - k12 * TF_VII_Xa_l)
60. TF_VII activation: TF_VII_Xa_l => Xa_l + TF_VIIa_l
   rate = compartment * k13 * TF_VII_Xa_l
61. VIIIa_IXa binding: VIIIa_l + IXa_l => IXa_VIIIa_l
   rate = compartment * (k14 * IXa_l * VIIIa_l - k15 * IXa_VIIIa_l)
62. Va_Xa binding: Va_l + Xa_l => Xa_Va_l
   rate = compartment * (k16 * Xa_l * Va_l - k17 * Xa_Va_l)
63. X_IXa_VIIIa complex formation: X_l + IXa_VIIIa_l => IXa_VIIIa_X_l
   rate = compartment * (k18 * IXa_VIIIa_l * X_l - k19 * IXa_VIIIa_X_l)
64. Factor X activation: IXa_VIIIa_X_l => Xa_l + IXa_VIIIa_l
   rate = compartment * k20 * IXa_VIIIa_X_l
65. V_Xa binding: Xa_l + V_l => V_Xa_l
   rate = compartment * (k21 * V_l * Xa_l - k22 * V_Xa_l)
66. Factor V activation: V_Xa_l => Xa_l + Va_l
   rate = compartment * k23 * V_Xa_l

Parameters
k1 = 0.5; k10 = 1.5; k11 = 0.05; k12 = 44.8; k13 = 15.2; k14 = 0.1; k15 = 0.2; k16 = 1; k17 = 1; k18 = 0.1; k19 = 10.7; k2 = 0.005
k20 = 8.3; k21 = 0.1; k22 = 1; k23 = 0.043; k24 = 0.1; k25 = 2.1; k26 = 0.023; k27 = 0.1; k28 = 6.94; k29 = 0.23; k3 = 0.005; k30 = 0.1
k31 = 13.8; k32 = 0.9; k33 = 0.1; k34 = 100; k35 = 0.1; k36 = 66; k37 = 13; k38 = 15; k39 = 0.05; k4 = 0.005; k40 = 44.8; k41 = 15.2
k42 = 0.1; k43 = 10; k44 = 1.43; k45 = 0.1; k46 = 1.6; k47 = 0.4; k48 = 0.1; k49 = 1.6; k5 = 0.01; k50 = 0.4; k51 = 0.016; k52 = 0.00033
k53 = 0.01; k54 = 0.0011; k55 = 4.9e-07; k56 = 2.3e-06; k57 = 6.83e-05; k58 = 0.1; k59 = 6.94; k6 = 2.09; k60 = 1.035; k61 = 0.1; k62 = 13.8; k63 = 0.9
k64 = 1; k65 = 0.5; k66 = 0.1; k67 = 6.4; k68 = 3.6; k69 = 6.83e-06; k7 = 0.34; k70 = 0.1; k71 = 0.5; k72 = 0.01; k73 = 1.417; k74 = 0.183
k75 = 1; k8 = 0.1; k9 = 32.5; koffAPC = 3.5; koffII = 1; koffIX = 0.115; koffIXa = 0.115; koffPC = 11.5; koffPS = 0.2; koffV = 0.145; koffVII = 0.66; koffVIII = 0.1
koffVIIIa = 0.335; koffVIIIai = 0.335; koffVIIa = 0.227; koffVa = 0.17; koffVai = 0.17; koffX = 1.9; koffXa = 3.3; koffmIIa = 0.475; konAPC = 0.05; konII = 0.0043; konIX = 0.05; konIXa = 0.05
konPC = 0.05; konPS = 0.05; konV = 0.05; konVII = 0.05; konVIII = 0.05; konVIIIa = 0.05; konVIIIai = 0.05; konVIIa = 0.05; konVa = 0.057; konVai = 0.057; konX = 0.01; konXa = 0.029
konmIIa = 0.05; nva = 100

This is bungay3 (SBML model, repository ICB-DCM/solverstudy).